7 reactions in ModelSEED biochemistry, ordered through shared intermediates.

1. DMAPP + Umbelliferone => PPi + Demethylsuberosin
  RXN-8382.c, rxn24875; EC 2.5.1.-
2. NADPH + O2 + H+ + Demethylsuberosin => H2O + NADP + Marmesin
  RXN-8383.c, rxn24877
3. NADPH + O2 + H+ + Marmesin => 2 H2O + NADP + Acetone + Ficusin
  R08207, rxn11741; EC 1.14.13.102
4. NADPH + O2 + Ficusin => H2O + NADP + Bergaptol
  RXN-8387.c, rxn24880
5. S-Adenosyl-L-methionine + Bergaptol <=> S-Adenosyl-homocysteine + Bergapten
  S-Adenosyl-L-methionine:bergaptol O-methyltransferase, rxn02068; EC 2.1.1.69
6. O2 + Demethylsuberosin + Reduced flavin <=> H2O + H+ + Marmesin + Flavin
  unnamed reaction, rxn45283; EC 1.14.14.66
7. O2 + Marmesin + Reduced flavin <=> 2 H2O + H+ + Acetone + Ficusin + Flavin
  unnamed reaction, rxn46202; EC 1.14.14.141

These steps belong to the MetaCyc pathway linear furanocoumarin biosynthesis.
Classes: Coumarin Biosynthesis; Phenylpropanoid Derivative Biosynthesis; Secondary Metabolite Biosynthesis